EC 3.4.24.86: ADAM 17 endopeptidase (BRENDA) (part 13 of 14)
Reaction: Narrow endopeptidase specificity. Cleaves Pro-Leu-Ala-Gln-Ala-/-Val-Arg-Ser-Ser-Ser in the membrane-bound, 26-kDa form of tumor necrosis factor alpha (TNFalpha). Similarly cleaves other membrane-anchored, cell-surface proteins to 'shed' the extracellular domains
Source tissue in Mus musculus: embryo [Buxbaum 1998, Rio 2000, Skovronsky 2001, Vincent 2001, Black 2002, Parkin 2002]; fibroblast [Buxbaum 1998, Brou 2000, Reddy 2000, Rio 2000, Zhang 2000, Tsou 2001, Vincent 2001, Black 2002, Parkin 2002, Sunnarborg 2002, Weskamp 2004, Sahin 2004, Killock 2010]; macrophage [Fiorucci 1998, Skovronsky 2001, Xu 2002]; blood (peripheral blood T-cells) [Cerretti 1999]; bone marrow [Cerretti 1999, Brou 2000]; brain (fetal brain) [Cerretti 1999]; endothelium [Cerretti 1999, Rabinowitz 2001, Tsou 2001]; heart [Cerretti 1999]; kidney [Cerretti 1999, Schloendorff 2000, Vincent 2001, Parkin 2002]; liver [Cerretti 1999, Becherer 2000, Zhang 2000]; lung [Cerretti 1999]; monocyte [Cerretti 1999, Moss 1999, Becherer 2000, Brou 2000, Skovronsky 2001]; muscle (skeletal muscle, smooth muscle cells) [Cerretti 1999]; neutrophil [Cerretti 1999]; ovary [Cerretti 1999]; pancreas [Cerretti 1999]; placenta [Cerretti 1999]; prostate [Cerretti 1999]; small intestine [Cerretti 1999]; spleen [Cerretti 1999, Moss 1999]; testis [Cerretti 1999]; thymus [Cerretti 1999]; blood [Rabinowitz 2001, Parkin 2002]; astrocyte [Skovronsky 2001]; brain [Skovronsky 2001, Vincent 2001]; microglia [Skovronsky 2001]; neuron [Skovronsky 2001, Tsou 2001, Tanabe 2008]; oligodendrocyte [Skovronsky 2001]; muscle [Xu 2002]; thymocyte [Xu 2002]; aorta (atherosclerotic lesions of apolipoprotein E-deficient mice) [Canault 2006a]; blood platelet [Bergmeier 2004]; C2C12 cell [Zhan 2007, Bozkulak 2009]; myoblast [Zhan 2007]; NIH-3T3 cell [Bozkulak 2009]; fibroblast (embryonic fibroblast) [Liu 2009b, Chapnick 2015]; N1E-115 cell (neuroblastoma cell line) [Battaglia-Hsu 2009]; MEF cell [Garbers 2011, Yoneyama 2017]; cerebral cortical neuron [Xu 2018]; aorta [Shen 2018]; endothelial cell [Shen 2018]; smooth muscle cell [Shen 2018]
Variants in Mus musculus: T735A (the mutant has a basal TGF-alpha shedding activity lower than that of wild type cells and shedding is not induced by p38 MAPK) [Scheller 2011]
Molecular weight in Mus musculus: 85000 Da (SDS-PAGE) [Cerretti 1999]; 80000-100000 Da (sucrose density gradient centrifugation) [Moss 1999]; 85000 Da (glycerol gradient, gel filtration) [Moss 1999]; 80000 Da (migrates as a 80 kDa protein under non-reducing conditions, immunoprecipitation) [Schloendorff 2000]; 100000 Da (100 kDa reduced form represents mature TACE lacking the prodomain, immunoprecipitation) [Schloendorff 2000]; 120000 Da (full length form of TACE migrates as a 120 kDa protein under reducing conditions, immunoprecipitation) [Schloendorff 2000]; 85000 Da (proteolytically mature TACE, immunoblotting) [Skovronsky 2001]; 110000 Da (pro TACE, immunoblotting) [Skovronsky 2001]; 17000 Da (mature enzyme, SDS-PAGE) [Zhan 2007]; 26000 Da (pro-enzyme, SDS-PAGE) [Zhan 2007]
Cloning in Mus musculus: isolation of cDNA clones encoding TACE by PCR [Cerretti 1999]; mouse TACE complete cDNA cloned [Mizui 1999]; bone marrow cultures infected with a retrovirus expressing murine TACE cDNA [Brou 2000]; reconstitution of TNF shedding in TACE-deficient cells by TACE cDNA transfection [Reddy 2000]; cDNA encoding mouse TACE, transfection of COS-7 cells [Rio 2000]; TACE transfected CHO cells [Skovronsky 2001]; transfection of TACE into TACE deficient cells [Sunnarborg 2002]; expression in Escherichia coli [Li 2009]
Application in Mus musculus: molecular biology (TACE/ADAM17-like proteases might play a role in synaptic formation to generate specific neuronal connections by processing the excess amount of RA175/SynCAM1, a member of the immunoglobulin family 4, located in the non-synaptic region) [Tanabe 2008]; medicine (treatment of mice in a lipopolysaccharide-induced endotoxemia model group with recombinant TACE prodomain protein prior to the injection of lipopolysaccharide. The recombinant prodomain protein decreases the release of the secreted TNF-alpha, which mediates the accumulation of TNF-alpha on the surface of macrophage cells. The recombinant protein can decrease the inflammatory response in internal organs of endotoxaemia mice) [Li 2009]; medicine (ADAM17 is a potential drug target in tumor necrosis factor and/or epidermal growth factor receptordependent pathologies in inflammation and cancer) [Chalaris 2010]; medicine (inhibition of ADAM17-mediated processing of TNF-alpha by CD8+ T cells significantly attenuates the diffuse alveolar damage that occurs after T-cell transfer, resulting in enhanced survival. TNF-alpha processing is required for lung epithelial cell expression of CXCL2 and the subsequent inflammatory infiltration. CXCL2 expression is important in acute lung injury) [DeBerge 2013]; analysis (development of a fluorescence resonance energy transfer-based biosensor that quantitatively reports the kinetics of TACE activity in live cells) [Chapnick 2015]
Names used in Mus musculus: TACE/ADAM17 [Canault 2006a]; ADAM17 [Bergmeier 2004, Sahin 2004, Zhan 2007, Chalaris 2011, Garbers 2011, Chalaris 2010, Scheller 2011, Xu 2018, Shen 2018, Yoneyama 2017]; ADAM-17 [Lambert 2005, Tsakadze 2006]; TACE [Tsakadze 2006, Souza 2007, Zhan 2007, Tanabe 2008, Scheller 2011]; TNF-alpha converting enzyme [Souza 2007, Zhan 2007]; a disintegrin and metalloprotease 17 [Garbers 2011, Chalaris 2010]; tumor necrosis factor-alpha converting enzyme [Scheller 2011]; TNF converting enzyme [Xu 2018]; a disintegrin and metalloproteinase-17 [Shen 2018]

Protein in Rattus norvegicus: Adam17 (Q9Z1K9) [Boeckmann 2003, Urriola-Munoz 2014]; rat [Fiorucci 1998, Rabinowitz 2001]; studied in [Katakowski 2006, Wang 2004, Charbonneau 2007, Canault 2006b, Deng 2008, Bigdeli 2008, Lin 2008, Xu 2010, Dusso 2010]; immature Sprague Dawley [Lomniczi 2006]; female, Lewis [Kurz 2005]
Natural substrates and products in Rattus norvegicus: TACE-mediated ectodomain shedding of erbB ligands, epitomized by TGFalpha is a key component of the neuron-to-glia signaling mechanism used by excitatory amino acids to facilitate the advent of female puberty [Lomniczi 2006]; TNF-alpha + H2O -> ? (ranitidine enhances TNF-alpha production after lipopolysaccharide treatment through augmented p38 activation, and this seems to occur through TACE) [Deng 2008]
Substrates and products in Rattus norvegicus: transforming growth factor alpha + H2O -> ? [Fiorucci 1998, Rabinowitz 2001]; p75 tumour necrosis factor receptor + H2O -> ? [Charbonneau 2007]; proTNF-alpha + H2O -> soluble TNF-alpha [Charbonneau 2007, Canault 2006b]
Activators (+) in Rattus norvegicus: oxygen (low oxygen concentrations enhance TACE mRNA levels in synovial cells through direct binding of hypoxia-inducible factor-1 to the 5' promoter region) [Charbonneau 2007]; Tumor necrosis factor alpha (20 ng/ml tumor necrosis factor alpha enhances TACE mRNA levels in synovial cells through direct binding of hypoxia-inducible factor-1 to the 5' promoter region) [Charbonneau 2007]; four and half LIM domain 2 protein (four and half LIM domain 2 protein binds both ADAM-17 and the actin-based cytoskeletonand is involved in the regulation of ADAM-17 cellular localization and activity) [Canault 2006b]; furin (activates ADAM-17) [Canault 2006b]; lipopolysaccharide (lipopolysaccharide-vehicle or lipopolysaccharide-ranitidine treatments of rats causes a significant increase in hepatic TACE activity) [Deng 2008]
Inhibitors (-) in Rattus norvegicus: BB3103 [Fiorucci 1998]; EDTA [Fiorucci 1998]; TAPI-2 [Fiorucci 1998]; DPH-067517 [Wang 2004]; BMS-561392 (TACE inhibitor also named DPC-333 is administered 15 min before ranitidine or its vehicle. Serum TNF-alpha concentration are measured 1 h afterwards. lipopolysaccharide/ranitidine treatment causes a significant increase in serum TNF-alpha concentration compared with lipopolysaccharide/vehicle treatment. Inhibitor does not affect serum TNF-alpha concentration after lipopolysaccharide/vehicle treatment. By contrast, it decreases serum TNF-alpha concentration after lipopolysaccharide/ranitidine treatment to the same level as lipopolysaccharide/vehicle treatment at both 1 h. In addition, TACE inhibitor decreases plasma active plasminogen activator inhibitor-1 concentration after lipopolysaccharide/ranitidine treatment to almost the same level as lipopolysaccharide/vehicle treatment) [Deng 2008]; 1,25-dihydroxyvitamin D (1,25-dihydroxyvitamin D inhibition of TACE is a potential common mechanism underlying the efficacy of therapy with 1,25-dihydroxyvitamin D or its analogs to improve outcomes in chronic kidney disease. 1,25-dihydroxyvitamin D prevents/moderates not only the onset and progression of parathyroid TACE/TGFalpha-driven secondary hyperparathyroidism, but renal TACE/TGFalpha-driven fibrotic and inflammatory lesions to the renal parenchyma, and TACE/TNFalpha-driven systemic inflammation) [Dusso 2010]
Ki in Rattus norvegicus: 0.0000028 mM for DPH-067517 [Wang 2004]
Function in Rattus norvegicus: physiological function (inhibition of TACE with TAPI-2 or inhibition of TNF-alpha with Etanercept attenuates endothelial differentiation of marrow stromal cells in the direct co-culture condition with rain microvascular endothelial cells) [Xu 2010]
Expression in Rattus norvegicus: up-regulated (transcript levels of TACE and TNF-alpha as well as TACE protein expression are significantly upregulated in direct, but not in indirect coculture condition of marrow stromal cell and brain microvascular endothelial cell) [Xu 2010]
Localisation in Rattus norvegicus: cytoskeleton (only the mature form of ADAM-17 associates with the cytoskeleton) [Canault 2006b]
Source tissue in Rattus norvegicus: gastric mucosa [Fiorucci 1998]; subventricular zone [Katakowski 2006]; hypothalamus (within the hypothalamus, TACE is most abundantly expressed in astrocytes of the median eminence, specific changes in TACE activity are required for the normal timimg of puberty. TACE is a component of the neuron-to-glia signaling process used by glutamatergic neurons to control female sexual development) [Lomniczi 2006]; T-cell (primary cellular source of ADAM-17 in inflamed peripheral nervous system (experimental autoimmune neuritis). Not all T lymphocytes within the inflamed peripheral nervous system express ADAM-17. No ADAM-17 expressing cells are found in nerves from control animals) [Kurz 2005]; brain [Wang 2004, Xu 2010]; synovial cell [Charbonneau 2007]; H9c2 cell [Canault 2006b]; macrophage [Canault 2006b]; liver [Deng 2008]; brain (the expression of TACE is increased in intermittent and prolonged hyperoxia) [Bigdeli 2008]; liver (expression of TACE in liver and spleen tissues after 70% partial hepatectomy is a time-dependent alteration, reaching a maximal level between 24 and 48 h and remaining elevated for more than 168 h) [Lin 2008]; mononuclear cell (TACE protein is localized to mononuclear cells (MNC), which infiltrate the liver from the spleen after hepatectomy. The kinetics of TACE expression is in accordance with the number of TACE-staining mononuclear cells and synchronizes with those of transforming growth factor-alpha. TACE-staining mononuclear cells partially overlapp with CD3+ T lymphocytes) [Lin 2008]; endothelial cell (marrow stromal cell-brain microvascular endothelial cell contact coculture and indirect co-culture of marrow stromal cell and brain microvascular endothelial cell) [Xu 2010]; stromal cell (marrow stromal cell-brain microvascular endothelial cell contact coculture and indirect co-culture of marrow stromal cell and brain microvascular endothelial cell) [Xu 2010]; kidney [Dusso 2010]; germ cell (both ADAM10, EC 3.4.24.81, and ADAM17 are present during all stages of spermatogenesis) [Urriola-Munoz 2014]; Sertoli cell (both ADAM10, EC 3.4.24.81, and ADAM17 are present during all stages of spermatogenesis) [Urriola-Munoz 2014]; testis (both ADAM10, EC 3.4.24.81, and ADAM17 are present during all stages of spermatogenesis. Protein level and cell surface localization strongly dropp in Dark segments as compared with the rest of the segments) [Urriola-Munoz 2014]
Post-translational modification in Rattus norvegicus: proteolytic modification (TACE cleaves proTNF-alpha in its active form) [Deng 2008]
Purification in Rattus norvegicus: Sephacryl HR300 column chromatography [Canault 2006b]
Application in Rattus norvegicus: medicine (TACE inhibitors prevent TNFalpha release and protect against TNFalpha-mediated disease) [Fiorucci 1998]; medicine (TACE proteolysis is a promoter of stroke-induced SVZ progenitor cell neurogenesis, and suggest this protease activity may represent an attractive therapeutic target for stroke recovery) [Katakowski 2006]; medicine (ADAM-17 is a putative target for treatment of neuroinflammatory diseases) [Kurz 2005]; medicine (inhibition of TACE might be a potential therapeutic strategy for neuroprotection after focal ischemic stroke) [Wang 2004]; medicine (in order to explore the role of TACE and NF-kappa B in hyperoxia-induced brain-ischemic tolerance, rodents are exposed to 95% inspired hyperoxia 4 h/day for six consecutive days or for 24 continous hours (prolonged hyperoxia). 24 h after the treatment. TACE, serum TNF-alpha and phosphor-kappaBalpha expression is up-regulated. Brain ischemic tolerance, inspired hyperoxia and prolonged hyperoxia may partly exert their effects via triggering TACE/TNF-alpha /NF-kappaB) [Bigdeli 2008]; molecular biology (TACE may be involved in liver regeneration by pathway mediated with transforming growth factor-alpha-epidermal growth factor recptor in the cell-cycle progressive phase in vivo. TACE production and effect by paracrine may be a pathway of involvement in liver regeneration for the activated CD3+ T lymphocytes) [Lin 2008]; medicine (1,25-dihydroxyvitamin D inhibition of TACE is a potential common mechanism underlying the efficacy of therapy with 1,25-dihydroxyvitamin D or its analogs to improve outcomes in chronic kidney disease. 1,25-dihydroxyvitamin D prevents/moderates not only the onset and progression of parathyroid TACE/TGFalpha-driven secondary hyperparathyroidism, but renal TACE/TGFalpha-driven fibrotic and inflammatory lesions to the renal parenchyma, and TACE/TNFalpha-driven systemic inflammation) [Dusso 2010]
Names used in Rattus norvegicus: TACE [Lomniczi 2006, Wang 2004, Charbonneau 2007, Deng 2008, Bigdeli 2008, Lin 2008]; ADAM17 [Wang 2004, Charbonneau 2007]; tumor necrosis factor-alpha converting enzyme [Charbonneau 2007, Canault 2006b]; ADAM-17 [Canault 2006b]

Protein in Mesocricetus auratus: studied in [Perez 2007, Hermey 2006]
Substrates and products in Mesocricetus auratus: L-selectin + H2O -> ? [Perez 2007]; p75 tumour necrosis factor receptor + H2O -> ? [Perez 2007]; proTNF-alpha + H2O -> soluble TNF-alpha [Perez 2007, Hermey 2006]; transforming growth factor alpha + H2O -> ? [Perez 2007]; sorCS1c + H2O -> ? (member of the vacuolar protein sorting 10p domain family of neuronal type-I receptors) [Hermey 2006]; sorCS2 + H2O -> ? (member of the vacuolar protein sorting 10p domain family of neuronal type-I receptors, minor shedding) [Hermey 2006]; sorCS3 + H2O -> ? (member of the vacuolar protein sorting 10p domain family of neuronal type-I receptors) [Hermey 2006]; sorLA + H2O -> ? (member of the vacuolar protein sorting 10p domain family of neuronal type-I receptors) [Hermey 2006]; sortilin + H2O -> ? (member of the vacuolar protein sorting 10p domain family of neuronal type-I receptors, minor shedding) [Hermey 2006]
Metals and ions in Mesocricetus auratus: Zn2+ (contains a catalytic zinc complex) [Perez 2007]
Inhibitors (-) in Mesocricetus auratus: GM6001 (galardin) [Hermey 2006]
Variants in Mesocricetus auratus: M435I (mutation inactivates ectodomain shedding activity) [Perez 2007]; M435L (mutation inactivates ectodomain shedding activity) [Perez 2007]; M435S (mutation inactivates ectodomain shedding activity) [Perez 2007]
Cloning in Mesocricetus auratus: expressed in the M1 cell line [Perez 2007]; expressed in CHO cells [Hermey 2006]
Purification in Mesocricetus auratus: Sepharose column chromatography [Perez 2007]
Names used in Mesocricetus auratus: ADAM17 [Perez 2007, Hermey 2006]; TACE [Perez 2007, Hermey 2006]; TNF-alpha converting enzyme [Perez 2007]; tumor necrosis factor alpha converting enzyme [Perez 2007]; tumour necrosis factor alpha-converting enzyme [Hermey 2006]

References:
[Boeckmann 2003] Boeckmann, B.; Bairoch, A.; Apweiler, R.; Blatter, M.C.; Estreicher, A.; Gasteiger, E.; Martin M.J.; Michoud, K.; O'Donovan, C.; Phan, I.; Pilbout, S.; Schneider, M. The SWISS-PROT protein knowledgebase and its supplement TrEMBL (2003), Nucleic Acids Res., 31, 365-370.
[Buxbaum 1998] Buxbaum, J.D.; Liu, K.N.; Luo, Y.; Slack, J.L.; Stocking, K.L.; Peschon, J.J.; Johnson, R.S.; Castner, B.J.; Cerretti, D.P.; Black, R.A. Evidence that tumor necrosis factor alpha converting enzyme is involved in regulated alpha-secretase cleavage of the Alzheimer amyloid protein precursor (1998), J. Biol. Chem., 273, 27765-27767.
[Fiorucci 1998] Fiorucci, S.; Antonelli, E.; Migliorati, G.; Santucci, L.; Morelli, O.; Federici, B.; Morelli, A. TNFalpha processing enzyme inhibitors prevent aspirin-induced TNFalpha release and protect against gastric mucosal injury in rats (1998), Aliment. Pharmacol. Ther., 12, 1139-1153.
[Cerretti 1999] Cerretti, D.P. Characterization of the tumor necrosis factor alpha-converting enzyme, TACE/ADAM17 (1999), Biochem. Soc. Trans., 27, 219-223.
[Mizui 1999] Mizui, Y.; Yamazaki, K.; Sagane, K.; Tanaka, I. cDNA cloning of mouse tumor necrosis factor-.alpha. converting enzyme (TACE) and partial analysis of its promoter (1999), Gene, 233, 67-74.
[Moss 1999] Moss, M.; Becherer, J.D.; Milla, M.; Pahel, G.; Lambert, M.; Andrews, R.; Frye, S.; Haffner, C.; Cowan, D.; Maloney, P.; Dixon, E.P.; Jansen, M.; Vitek, M.P.; Mitchell, J.; Leesnitzer, T.; Warner, J.; Conway, J.; Bickett, D.M.; Bird, M.; Priest, R.; Reinhard, J.; Lin, P. TNF.alpha. converting enzyme (1999), Metalloproteinases as targets for anti-inflammatory drugs, (Bottomley, K. M. K; Bradshaw, D. ; Nixon, J. S. eds. ), , 187-203.
[Becherer 2000] Becherer, J.D.; Lambert, M.H.; Andrews, R.C. The tumor necrosis factor-alpha converting enzyme (2000), Handbook of Experimental Pharmacology, (von der Helm, K. ; Korant, B. C. ; Cheronis, J. C. eds. ), 140, 235-258.
[Brou 2000] Brou, C.; Logeat, F.; Gupta, N.; Bessia, C.; LeBail, O.; Doedens, J.R.; Cumano, A.; Roux, P.; Black, R.A.; Israel, A. A novel proteolytic cleavage involved in notch signaling: the role of the disintegrin-metalloprotease TACE (2000), Mol. Cell, 5, 207-216.
[Reddy 2000] Reddy, P.; Slack, J.L.; Davis, R.; Cerretti, D.P.; Kozlosky, C.J.; Blanton, R.A.; Shows, D.; Peschon, J.J.; Black, R.A. Functional analysis of the domain structure of tumor necrosis factor-alpha converting enzyme (2000), J. Biol. Chem., 275, 14608-14614.
[Rio 2000] Rio, C.; Buxbaum, J.D.; Peschon, J.J.; Corfas, G. Tumor necrosis factor-alpha-converting enzyme is required for cleavage of erbB4/HER4 (2000), J. Biol. Chem., 275, 10379-10387.
[Schloendorff 2000] Schloendorff, J.; Becherer, J.D.; Blobel, C.P. Intracellular maturation and localization of the tumor necrosis factor alpha convertase (TACE) (2000), Biochem. J., 347, 131-138.
[Zhang 2000] Zhang, Y.; Jiang, J.; Black, R.A.; Baumann, G.; Frank, S.J. Tumor necrosis factor-alpha converting enzyme (TACE) is a growth hormone binding protein (GHBP) sheddase: the metalloprotease TACE/ADAM-17 is critical for (PMA-induced) GH receptor proteolysis and GHBP generation (2000), Endocrinology, 141, 4342-4348.
[Rabinowitz 2001] Rabinowitz, M.H.; Andrews, R.C.; Becherer, J.D.; Bickett, D.M.; Bubacz, D.G.; Conway, J.G.; Cowan, D.J.; Gaul, M.; Glennon, K.; Lambert, M.H.; Leesnitzer, M.A.; McDougald, D.L.; Moss, M.L.; Musso, D.L.; Rizzolio, M.C. Design of selective and soluble inhibitors of tumor necrosis factor-alpha converting enzyme (TACE) (2001), J. Med. Chem., 44, 4252-4267.
[Skovronsky 2001] Skovronsky, D.M.; Fath, S.; Lee, V.M.Y.; Milla, M.E. Neuronal localization of the TNFalpha converting enzyme (TACE) in brain tissue and its correlation to amyloid plaques (2001), J. Neurobiol., 49, 40-46.
[Tsou 2001] Tsou, C.L.; Haskell, C.A.; Charo, I.F. Tumor necrosis factor-alpha-converting enzyme mediates the inducible cleavage of fractalkine (2001), J. Biol. Chem., 276, 44622-44626.
[Vincent 2001] Vincent, B.; Paitel, E.; Saftig, P.; Frobert, Y.; Hartmann, D.; De Strooper, B.; Grassi, J.; Lopez-Perez, E.; Checler, F. The disintegrins ADAM10 and TACE contribute to the constitutive and phorbol ester-regulated normal cleavage of the cellular prion protein (2001), J. Biol. Chem., 276, 37743-37746.
[Black 2002] Black, R.A. Tumor necrosis factor-alpha converting enzyme (2002), Int. J. Biochem. Cell Biol., 34, 1-5.
[Parkin 2002] Parkin, E.T.; Trew, A.; Christie, G.; Faller, A.; Mayer, R.; Turner, A.J.; Hooper, N.M. Structure-activity relationship of hydroxamate-based inhibitors on the secretases that cleave the amyloid precursor protein, angiotensin converting enzyme, CD23, and pro-tumor necrosis factor-alpha (2002), Biochemistry, 41, 4972-4981.
[Sunnarborg 2002] Sunnarborg, S.W.; Hinkle, C.L.; Stevenson, M.; Russell, W.E.; Raska, C.S.; Peschon, J.J.; Castner, B.J.; Gerhart, M.J.; Paxton, R.J.; Black, R.A.; Lee, D.C. Tumor necrosis factor-alpha converting enzyme (TACE) regulates epidermal growth factor receptor ligand availability (2002), J. Biol. Chem., 277, 12838-12845.
[Xu 2002] Xu, H.; Uysal, K.T.; Becherer, J.D.; Arner, P.; Hotamisligil, G.S. Altered tumor necrosis factor-alpha (TNF-alpha) processing in adipocytes and increased expression of transmembrane TNF-alpha in obesity (2002), Diabetes, 51, 1876-1883.
[Canault 2006a] Canault, M.; Peiretti, F.; Kopp, F.; Bonardo, B.; Bonzi, M.; Coudeyre, J.; Alessi, M.; Juhan-Vague, I.; Nalbone, G. The TNF alpha converting enzyme (TACE/ADAM17) is expressed in the atherosclerotic lesions of apolipoprotein E-deficient mice: Possible contribution to elevated plasma levels of soluble TNF alpha receptors (2006), Atherosclerosis, 187, 82-91.
[Bergmeier 2004] Bergmeier, W.; Piffath, C.L.; Cheng, G.; Dole, V.S.; Zhang, Y.; von Andrian, U.H.; Wagner, D.D. Tumor necrosis factor-alpha-converting enzyme (ADAM17) mediates GPIba shedding from platelets in vitro and in vivo (2004), Circ. Res., 95, 677-683.
[Weskamp 2004] Weskamp, G.; Schloendorff, J.; Lum, L.; Becherer, J.D.; Kim, T.; Saftig, P.; Hartmann, D.; Murphy, G.; Blobel, C.P. Evidence for a critical role of the tumor necrosis factor a convertase (TACE) in ectodomain shedding of the p75 neurotrophin receptor (p75NTR) (2004), J. Biol. Chem., 279, 4241-4249.
[Lambert 2005] Lambert, D.W.; Yarski, M.; Warner, F.J.; Thornhill, P.; Parkin, E.T.; Smith, A.I.; Hooper, N.M.; Turner, A.J. Tumor necrosis factor-alpha convertase (ADAM17) mediates regulated ectodomain shedding of the severe-acute respiratory syndrome-coronavirus (SARS-CoV) receptor, angiotensin-converting enzyme-2 (ACE2) (2005), J. Biol. Chem., 280, 30113-30119.
[Tsakadze 2006] Tsakadze, N.L.; Sithu, S.D.; Sen, U.; English, W.R.; Murphy, G.; DSouza, S.E. Tumor necrosis factor-alpha-converting enzyme (TACE/ADAM-17) mediates the ectodomain cleavage of intercellular adhesion molecule-1 (ICAM-1) (2006), J. Biol. Chem., 281, 3157-3164.
[Sahin 2004] Sahin, U.; Weskamp, G.; Kelly, K.; Zhou, H.; Higashiyama, S.; Peschon, J.; Hartmann, D.; Saftig, P.; Blobel, C.P. Distinct roles for ADAM10 and ADAM17 in ectodomain shedding of six EGFR ligands (2004), J. Cell Biol., 164, 769-779.
[Katakowski 2006] Katakowski, M.; Chen, J.; Zhang, Z.G.; Santra, M.; Wang, Y.; Chopp, M. Stroke-induced subventricular zone proliferation is promoted by tumor necrosis factor-alpha-converting enzyme protease activity (2006), J. Cereb. Blood Flow Metab., 27, 669-678.
[Lomniczi 2006] Lomniczi, A.; Cornea, A.; Costa, M.E.; Ojeda, S.R. Hypothalamic tumor necrosis factor-alpha converting enzyme mediates excitatory amino acid-dependent neuron-to-glia signaling in the neuroendocrine brain (2006), J. Neurosci., 26, 51-62.
[Kurz 2005] Kurz, M.; Pischel, H.; Hartung, H.; Kieseier, B.C. Tumor necrosis factor-alpha-converting enzyme is expressed in the inflamed peripheral nervous system (2005), J. Peripher. Nerv. Syst., 10, 311-318.
[Wang 2004] Wang, X.; Feuerstein, G.Z.; Xu, L.; Wang, H.; Schumacher, W.A.; Ogletree, M.L.; Taub, R.; Duan, J.J.; Decicco, C.P.; Liu, R. Inhibition of tumor necrosis factor-alpha-converting enzyme by a selective antagonist protects brain from focal ischemic injury in rats (2004), Mol. Pharmacol., 65, 890-896.
[Perez 2007] Perez, L.; Kerrigan, J.E.; Li, X.; Fan, H. Substitution of methionine 435 with leucine, isoleucine, and serine in tumor necrosis factor alpha converting enzyme inactivates ectodomain shedding activity (2007), Biochem. Cell Biol., 85, 141-149.
[Hermey 2006] Hermey, G.; Sjogaard, S.S.; Petersen, C.M.; Nykjaer, A.; Gliemann, J. Tumor necrosis factor alpha-converting enzyme mediates ectodomain shedding of Vps10p-domain receptor family members (2006), Biochem. J., 395, 285-293.
[Souza 2007] Souza, D.G.; Ferreira, F.L.; Fagundes, C.T.; Amaral, F.A.; Vieira, A.T.; Lisboa, R.A.; Andrade, M.V.; Trifilieff, A.; Teixeira, M.M. Effects of PKF242-484 and PKF241-466, novel dual inhibitors of TNF-alpha converting enzyme and matrix metalloproteinases, in a model of intestinal reperfusion injury in mice (2007), Eur. J. Pharmacol., 571, 72-80.
[Charbonneau 2007] Charbonneau, M.; Harper, K.; Grondin, F.; Pelmus, M.; McDonald, P.P.; Dubois, C.M. Hypoxia-inducible factor mediates hypoxic and tumor necrosis factor alpha-induced increases in tumor necrosis factor-alpha converting enzyme/ADAM17 expression by synovial cells (2007), J. Biol. Chem., 282, 33714-33724.
[Zhan 2007] Zhan, M.; Jin, B.; Chen, S.; Reecy, J.M.; Li, Y. TACE release of TNF-alpha mediates mechanotransduction-induced activation of p38 MAPK and myogenesis (2007), J. Cell Sci., 120, 692-701.
[Canault 2006b] Canault, M.; Tellier, E.; Bonardo, B.; Mas, E.; Aumailley, M.; Juhan-Vague, I.; Nalbone, G.; Peiretti, F. FHL2 interacts with both ADAM-17 and the cytoskeleton and regulates ADAM-17 localization and activity (2006), J. Cell. Physiol., 208, 363-372.
[Deng 2008] Deng, X.; Lu, J.; Lehman-McKeeman, L.D.; Malle, E.; Crandall, D.L.; Ganey, P.E.; Roth, R.A. p38 mitogen-activated protein kinase-dependent tumor necrosis factor-alpha-converting enzyme is important for liver injury in hepatotoxic interaction between lipopolysaccharide and ranitidine (2008), J. Pharmacol. Exp. Ther., 326, 144-152.
[Tanabe 2008] Tanabe, Y.; Kasahara, T.; Momoi, T.; Fujita, E. Neuronal RA175/SynCAM1 isoforms are processed by tumor necrosis factor-alpha-converting enzyme (TACE)/ADAM17-like proteases (2008), Neurosci. Lett., 444, 16-21.
[Bigdeli 2008] Bigdeli, M.R.; Khoshbaten, A. In vivo preconditioning with normobaric hyperoxia induces ischemic tolerance partly by triggering tumor necrosis factor-alpha converting enzyme/tumor necrosis factor-alpha/nuclear factor-kappaB (2008), Neuroscience, 153, 671-678.
[Lin 2008] Lin, X.M.; Liu, Y.B.; Zhou, F.; Wu, Y.L.; Chen, L.; Fang, H.Q. Expression of tumor necrosis factor-alpha converting enzyme in liver regeneration after partial hepatectomy (2008), World J. Gastroenterol., 14, 1353-1357.
[Bozkulak 2009] Bozkulak, E.C.; Weinmaster, G. Selective use of ADAM10 and ADAM17 in activation of Notch1 signaling (2009), Mol. Cell. Biol., 29, 5679-5695.
[Killock 2010] Killock, D.J.; Ivetic, A. The cytoplasmic domains of TNFalpha-converting enzyme (TACE/ADAM17) and L-selectin are regulated differently by p38 MAPK and PKC to promote ectodomain shedding (2010), Biochem. J., 428, 293-304.
[Xu 2010] Xu, J.; Liu, X.; Chen, J.; Zacharek, A.; Cui, X.; Savant-Bhonsale, S.; Chopp, M.; Liu, Z. Cell-cell interaction promotes rat marrow stromal cell differentiation into endothelial cell via activation of TACE/TNF-alpha signaling (2010), Cell Transplant., 19, 43-53.
[Li 2009] Li, X.; Yan, Y.; Huang, W.; Yang, Y. The study of the inhibition of the recombinant TACE prodomain to endotoxemia in mice (2009), Int. J. Mol. Sci., 10, 5442-5454.
[Dusso 2010] Dusso, A.; Arcidiacono, M.V.; Yang, J.; Tokumoto, M. Vitamin D inhibition of TACE and prevention of renal osteodystrophy and cardiovascular mortality (2010), J. Steroid Biochem. Mol. Biol., 121, 193-198.
[Liu 2009b] Liu, Q.; Zhang, J.; Tran, H.; Verbeek, M.; Reiss, K.; Estus, S.; Bu, G. LRP1 shedding in human brain: Roles of ADAM10 and ADAM17 (2009), Mol. Neurodegener., 4, 17.
[Battaglia-Hsu 2009] Battaglia-Hsu, S.F.; Akchiche, N.; Noel, N.; Alberto, J.M.; Jeannesson, E.; Orozco-Barrios, C.E.; Martinez-Fong, D.; Daval, J.L.; Gueant, J.L. Vitamin B12 deficiency reduces proliferation and promotes differentiation of neuroblastoma cells and up-regulates PP2A, proNGF, and TACE (2009), Proc. Natl. Acad. Sci. USA, 106, 21930-21935.
[Chalaris 2011] Chalaris, A.; Rose-John, S. Proteases. ADAM 17: Molecular switch between inflammation and regeneration (2011), BIOspektrum, 17, 506-509.
[Garbers 2011] Garbers, C.; Jaenner, N.; Chalaris, A.; Moss, M.L.; Floss, D.M.; Meyer, D.; Koch-Nolte, F.; Rose-John, S.; Scheller, J. Species specificity of ADAM10 and ADAM17 proteins in interleukin-6 (IL-6) trans-signaling and novel role of ADAM10 in inducible IL-6 receptor shedding (2011), J. Biol. Chem., 286, 14804-14811.
[Chalaris 2010] Chalaris, A.; Adam, N.; Sina, C.; Rosenstiel, P.; Lehmann-Koch, J.; Schirmacher, P.; Hartmann, D.; Cichy, J.; Gavrilova, O.; Schreiber, S.; Jostock, T.; Matthews, V.; Haesler, R.; Becker, C.; Neurath, M.; Reiss, K.; Saftig, P.; Scheller, J.; Rose-John, S. Critical role of the disintegrin metalloprotease ADAM17 for intestinal inflammation and regeneration in mice (2010), J. Exp. Med., 207, 1617-1624.
[Scheller 2011] Scheller, J.; Chalaris, A.; Garbers, C.; Rose-John, S. ADAM17: A molecular switch to control inflammation and tissue regeneration (2011), Trends Immunol., 32, 380-387.
[Urriola-Munoz 2014] Urriola-Munoz, P.; Lizama, C.; Lagos-Cabre, R.; Reyes, J.; Moreno, R. Differential expression and localization of ADAM10 and ADAM17 during rat spermatogenesis suggest a role in germ cell differentiation (2014), Biol. Res., 47, 31.
[DeBerge 2013] DeBerge, M.; Ely, K.; Cheng, G.; Enelow, R. ADAM17-mediated processing of TNF-alpha expressed by antiviral effector CD8+ T cells is required for severe T-cell-mediated lung injury (2013), PLoS ONE, 8, e79340.
[Chapnick 2015] Chapnick, D.; Bunker, E.; Liu, X. A biosensor for the activity of the "sheddase" TACE (ADAM17) reveals novel and cell type-specific mechanisms of TACE activation (2015), Sci. Signal., 8, 365.
[Xu 2018] Xu, J.; Sriramula, S.; Lazartigues, E. Excessive glutamate stimulation impairs ACE2 activity through ADAM17-mediated shedding in cultured cortical neurons (2018), Cell. Mol. Neurobiol., 38, 1235-1243 .
[Shen 2018] Shen, M.; Hu, M.; Fedak, P.; Oudit, G.; Kassiri, Z. Cell-specific functions of ADAM17 regulate the progression of thoracic aortic aneurysm (2018), Circ. Res., 123, 372-388 .
[Yoneyama 2017] Yoneyama, T.; Gorry, M.; Miller, M.; Gaither-Davis, A.; Lin, Y.; Moss, M.; Griffith, L.; Lauffenburger, D.; Stabile, L.; Herman, J.; Vujanovic, N. Modification of proteolytic activity matrix analysis (PrAMA) to measure ADAM10 and ADAM17 sheddase activities in cell and tissue lysates (2017), J. Cancer, 8, 3916-3932 .